Copper
Ruditapes philippinarum, Comparative Toxicogenomics Database, MeSH D003300

Copper results in increased expression of mRNA:
- TXN, TXNDC17 (PMID 21616164)
